a 3-demethylubiquinone + NADPH + 2 H(+) = a 3-demethylubiquinol + NADP(+)
Rhea reaction RHEA:83239

Left side:
- a 3-demethylubiquinone: POLYMER:19654; formula C8H7O4(C5H8)n, charge (-1)(0)n; polymer of CHEBI:231825
- NADPH [NADPH(4−)]: CHEBI:57783; formula C21H26N7O17P3, charge -4; SMILES NC(=O)C1=CN([C@@H]2O[C@H](COP(=O)([O-])OP(=O)([O-])OC[C@H]3O[C@@H](n4cnc5c(N)ncnc54)[C@H](OP(=O)([O-])[O-])[C@@H]3O)[C@@H](O)[C@H]2O)C=CC1
- 2 x H(+) [hydron]: CHEBI:15378; formula H, charge 1; SMILES [H+]
Right side:
- a 3-demethylubiquinol: POLYMER:10914; formula C8H10O4(C5H8)n, charge (0)(0)n; polymer of CHEBI:84422
- NADP(+) [NADP(3−)]: CHEBI:58349; formula C21H25N7O17P3, charge -3; SMILES NC(=O)c1ccc[n+]([C@@H]2O[C@H](COP(=O)([O-])OP(=O)([O-])OC[C@H]3O[C@@H](n4cnc5c(N)ncnc54)[C@H](OP(=O)([O-])[O-])[C@@H]3O)[C@@H](O)[C@H]2O)c1
Status: approved, chemically balanced.
Gene Ontology function: GO:0008753 NADPH dehydrogenase (quinone) activity
Specific form of: a quinone + NADPH + H(+) = a quinol + NADP(+) (RHEA:46164)
General form of 1 reaction(s):
- 3-demethylubiquinone-10 + NADPH + 2 H(+) = 3-demethylubiquinol-10 + NADP(+) (RHEA:83247)

Enzymes curated in Swiss-Prot (4 proteins, 4 organisms):
- Homo sapiens (Human): RTN4IP1, NAD(P)H oxidoreductase RTN4IP1, mitochondrial (Q8WWV3; experimental; PMID:37884807)
- Bos taurus (Bovine): RTN4IP1, NAD(P)H oxidoreductase RTN4IP1, mitochondrial (Q0VC50; by similarity)
- Danio rerio (Zebrafish) (Brachydanio rerio): rtn4ip1, NAD(P)H oxidoreductase RTN4IP1, mitochondrial (Q7T3C7; by similarity)
- Mus musculus (Mouse): Rtn4ip1, NAD(P)H oxidoreductase RTN4IP1, mitochondrial (Q924D0; by similarity)

Literature: PMID:37884807
